CXCR2: innate immunity interactions
Curated in InnateDB. Organism: Homo sapiens.

- GPRASP1 physically associates with CXCR2 (physical association). pull down, PMID 15452121